Compound: Norethindrone enanthate
KEGG compound C14486
Also called: Norethisterone enanthate; 17alpha-Ethynyl-17beta-heptanoyloxy-4-estren-3-one

Properties
- Formula: C27H38O3
- Exact mass: 410.2821
- Mol weight: 410.59

Comment
- Same as: D08285

Cross-references
- CAS: 3836-23-5
- PubChem: 17395486
- NIKKAJI: J59.376A
